Synaptic_vesicle_trafficking

Organism: multiple species (generic pathway)
Source: PANTHER Pathway P05734

Synaptic vesicle trafficking at the presynaptic active zone is a key process regulating synatpci transmission. The increase of Ca++ concentration triggers the docking of synatptic vesicle to the presynatpci membrane. Vesicle proteins, such as synaptotagmin and synaptobrevin, interact with syntaxin and SNAP25 on the presynaptic membrane to for the SNARE complex. The vesicle membrane then fuses with the presynptic membrane, which results in neurotransmitter release to the synatpci cleft. Subsequently, the SNARE complex is disassembled, and the vesicle is recycled.
Medline=16707259
Medline=12154365
Medline=12600315
Medline=15217342

Steps (the source gives no order; links and order are inferred where one step's product is used by another), forming a cycle whose starting point here is arbitrary:

1. Dissociation
Equation: synaptic vesicle fusion complex [synaptic vesicle] -> SNAP-25 [axon terminus] + Synaptobrevin [synaptic vesicle] + Synaptotagmin [synaptic vesicle] + RIM1alpha/2alpha [axon terminus] + Munc13 [axon terminus] + Syntaxin 1/2 [axon terminus] + Munc18 [axon terminus] + Rab3A [synaptic vesicle]
Catalysed by: SNAP [axon terminus] | NSF [axon terminus]
Where:
  synaptic vesicle fusion complex = complex of 2 Rab3A, 2 Synaptobrevin, 2 Munc13, 2 Ca2+, 2 Munc18, 2 Synaptotagmin, 2 SNAP-25, 2 RIM1alpha/2alpha, 2 Syntaxin 1/2
  Rab3A: family of Homo sapiens RAB3A; Bos taurus RAB3A; Canis lupus familiaris RAB3A; Macaca mulatta RAB3C; Monodelphis domestica F6TZ81; Mus musculus Rab3a; Pan troglodytes RAB3A; Rattus norvegicus Rab3a; Xenopus tropicalis rab3a
  Synaptobrevin: family of Homo sapiens VAMP1; Bos taurus VAMP1, VAMP2; Mus musculus Vamp1; Rattus norvegicus Vamp1
  Munc13: family of Homo sapiens UNC13C, UNC13B, UNC13D; Canis lupus familiaris UNC13B; Macaca mulatta UNC13D, UNC13B; Mus musculus Unc13c, Unc13d, Unc13b; Pan troglodytes UNC13C, UNC13D; Rattus norvegicus Unc13c, Unc13d
  Munc18: family of Homo sapiens STXBP1; Bos taurus STXBP1; Macaca mulatta STXBP1; Monodelphis domestica STXBP1; Mus musculus Stxbp1; Ornithorhynchus anatinus STXBP1; Pan troglodytes STXBP1; Rattus norvegicus Stxbp1
  Synaptotagmin: family of Homo sapiens SYT5, SYT2, SYT7, SYT3, SYT15, SYT6, SYT1, SYT11, SYT12; Bos taurus SYT12, SYT11, SYT6, SYT5, SYT3, SYT1; Caenorhabditis briggsae A0AAE9IU25, A0AAE9DY38; Caenorhabditis elegans snt-4, snt-1; Canis lupus familiaris SYT5, SYT1, SYT3; Drosophila melanogaster Syt1; Gallus gallus SYT1; Macaca mulatta SYT5, SYT11, SYT6, SYT7, SYT1, SYT12; Monodelphis domestica SYT11, SYT6; Mus musculus Syt1, Syt12, Syt8, Syt5, Syt11, Syt6, Sytl3, Syt2, Syt7, Syt15, Syt3; Pan troglodytes SYT11, SYT2, SYT3, SYT1, SYT12; Rattus norvegicus Syt3, Syt8, Syt5, Sytl3, Syt1, Syt12, Syt11, Syt2
  SNAP-25: family of Homo sapiens SNAP25; Drosophila melanogaster Snap25; Macaca mulatta SNAP25; Mus musculus Snap25; Pan troglodytes SNAP25; Rattus norvegicus Snap25
  RIM1alpha/2alpha: family of Homo sapiens RIMS1; Bos taurus RIMS1; Macaca mulatta RIMS2, RIMS1; Mus musculus Rims2; Rattus norvegicus Rims2
  Syntaxin 1/2: family of Homo sapiens STX1B, STX2, STX1A; Bos taurus STX1B; Canis lupus familiaris STX2; Danio rerio stx1b; Macaca mulatta STX2, STX1A, STX1B; Monodelphis domestica F6WJB1; Mus musculus Stx1a, Stx1b, Stx2; Pan troglodytes STX2, STX1A; Rattus norvegicus Stx1a, Stx1b; Xenopus tropicalis stx1b, stx2, stx1a
  NSF: family of Homo sapiens NSF; Bos taurus NSF; Caenorhabditis elegans nsf-1; Drosophila melanogaster comt, Nsf2; Gallus gallus NSF; Macaca mulatta NSF; Monodelphis domestica NSF; Mus musculus Nsf; Pan troglodytes NSF; Rattus norvegicus Nsf; Saccharomyces cerevisiae S288C SEC18; Xenopus tropicalis nsf
Followed by: step 2, step 3

2. Heterodimer association
Equation: SNAP-25 [axon terminus] + Synaptobrevin [synaptic vesicle] + Synaptotagmin [synaptic vesicle] + Syntaxin 1/2 [axon terminus] -> SNARE complex [synaptic vesicle]
Where:
  SNARE complex = complex of 2 Syntaxin 1/2, 2 Synaptobrevin, 2 Synaptotagmin, 2 SNAP-25
Followed by: step 3

3. State transition
Equation: SNARE complex [synaptic vesicle] + Ca2+ [axon terminus] + RIM1alpha/2alpha [axon terminus] + Munc13 [axon terminus] + Munc18 [axon terminus] + Rab3A [synaptic vesicle] -> synaptic vesicle fusion complex [synaptic vesicle]
Followed by: step 4, step 1

4. Transport
Equation: neurotransmitter [synaptic vesicle] -> neurotransmitter
Positive regulators: synaptic vesicle fusion complex [synaptic vesicle]

Participating genes (21): NSF, RAB3A, RIMS1, SNAP25, STX1A, STX1B, STX2, STXBP1, SYT1, SYT11, SYT12, SYT15, SYT2, SYT3, SYT5, SYT6, SYT7, UNC13B, UNC13C, UNC13D, VAMP1